Type: synthetic organic, approved drug

Targets:
- carbonic anhydrase 1 [CA1] (inhibitor, inhibition; pKi 5.3-7.6; human; PMID 15686931, 15686894)
- carbonic anhydrase 12 [CA12] (inhibitor, inhibition; pKi 7.7; human; PMID 15686894)
- carbonic anhydrase 14 [CA14] (inhibitor, inhibition; pKi 7.6; human; PMID 16039848)
- carbonic anhydrase 7 [CA7] (inhibitor, inhibition; pKi 9.1; human; PMID 23965175)

Ligand: ethoxzolamide